Eicosanoid synthesis
Organism: Pan troglodytes. WikiPathways WP854.
This pathway was inferred from Homo sapiens pathway WP167(r21031)] with a 64% conversion rate.
Classified as: eicosanoid biosynthetic pathway

In biochemistry, eicosanoids are signaling molecules made by oxidation of twenty-carbon essential fatty acids, (EFAs). They exert complex control over many bodily systems, mainly in inflammation or immunity, and as messengers in the central nervous system.

Source: Wikipedia

How the pathway is wired (the order is not curated; it follows the arrows of the diagram):
1. Cell Membrane -> Arachidonic acid
2. Arachidonic acid -> 5-HPETE (promoted by (ALOX5AP, ALOX5))
3. Arachidonic acid -> 12-Hydroperoxy Eicosatetraenoic Acid
4. Arachidonic acid -> 15-Hydroperoxy Eicosatetraenoic Acid (promoted by ALOX15B)
5. Arachidonic acid -> Prostaglandin H2 (promoted by (PTGS1, PTGS2))
6. 5-HPETE -> Leukotriene A4 (promoted by (ALOX5, ALOX5AP))
7. 5-HPETE -> 5-HETE (promoted by Peroxidase?)
8. Leukotriene A4 -> Leukotriene C4 (promoted by LTC4S)
9. Leukotriene A4 -> Leukotriene B4 (promoted by LTA4H)
10. Leukotriene C4 -> Leukotriene D4 (promoted by GGT1)
11. Leukotriene D4 -> Leukotriene E4 (promoted by DPEP1)
12. 12-Hydroperoxy Eicosatetraenoic Acid -> 12-HETE (promoted by Peroxidase?)
13. 15-Hydroperoxy Eicosatetraenoic Acid -> 15-HETE (promoted by Peroxidase?)
14. Prostaglandin H2 -> Thromboxane A2 (promoted by TBXAS1)
15. Prostaglandin H2 -> Prostaglandin I2 (promoted by PTGIS)
16. Prostaglandin H2 -> Prostaglandin D2 (promoted by PTGDS)
17. Prostaglandin H2 -> Prostaglandin E2 (promoted by (PTGES2, PTGES))
18. Thromboxane A2 -> Thromboxane B2
19. Thromboxane A2 -> Thromboxane A3
20. Prostaglandin I2 -> 6-Keto-Prostaglandin F2-alpha
21. Prostaglandin D2 -> Prostaglandin F2a (promoted by PGD2 11-ketoreduc)
22. Prostaglandin E2 -> Prostaglandin F2a (promoted by PGE2 9-ketoreduc)

Also drawn, without a connecting line: (PLA2G2A, PLA2G6, PNPLA8); (ALOX15, ALOX12)

Members (19): ALOX5AP, PTGDS, PTGES2, DPEP1, PTGIS, PLA2G2A, ALOX5, TBXAS1, PTGS1, GGT1, PLA2G6, ALOX15, ALOX15B, PTGES, LTA4H, PTGS2, LTC4S, PNPLA8, ALOX12

Compounds: 5-HETE, 5-HPETE, Prostaglandin H2, Leukotriene D4, Thromboxane B2, Prostaglandin I2, Prostaglandin D2, Leukotriene A4, Prostaglandin F2a, Leukotriene C4, Leukotriene E4, 12-HETE, 15-HETE, Thromboxane A2, Arachidonic acid, Leukotriene B4

References:
- Funk CD (2001) Prostaglandins and leukotrienes: advances in eicosanoid biology. Science. PMID 11729303